1-monoacylglycerol (18:1(9Z)) (cpd30362) in ModelSEED biochemistry

Formed in:
- H2O + 1,2-Diacyl-sn-glycerol (1-(9Z)-octadecenoyl,2-(11Z)-octadecenoyl, 18:1(9Z)/18:1(11Z)) <=> H+ + octadecenoate + 1-monoacylglycerol (18:1(9Z)) (rxn34874)
- H2O + 1,2-Diacyl-sn-glycerol (1,2-di-(9Z)-octadecenoyl, 18:1(9Z)/18:1(9Z)) <=> H+ + 1-monoacylglycerol (18:1(9Z)) + octadecenoate (18:1(9Z)) (rxn34875)
Consumed in:
- H2O + 1-monoacylglycerol (18:1(9Z)) <=> H+ + Glycerol + octadecenoate (18:1(9Z)) (rxn34967)